A compound

[Properties]
Formula: C6H8N2O4
Exact mass: 172.0484
Mol weight: 172.1387

[Reactions]
O-Acetyl-L-serine + Isoxazolin-5-one <=> this compound + Acetate (R10839, EC 2.5.1.118)

The compound described above: 3-(5-Oxoisoxazolin-2-yl)-L-alanine
KEGG compound C20892
Also called: beta-(Isoxazolin-5-on-2-yl)-L-alanine

[Cross-references]
PubChem: 254741355
